Glycine, serine and threonine metabolism

ModelSEED model template for Gram-positive bacteria, version 7. Each reaction is followed by the functional roles that bring it into a model.

H2O + Glycine + 2 Cytochrome c3+ <=> NH3 + Glyoxalate + 2 H+ + 2 Cytochrome c2+ (rxn00267; conditional)
Glyoxalate + L-Serine <=> Glycine + Hydroxypyruvate (rxn00424; conditional)
  requires: Serine--glyoxylate aminotransferase (EC 2.6.1.45)
Pyruvate + L-Serine <=> L-Alanine + Hydroxypyruvate (rxn00422; conditional)
  requires: Serine--pyruvate aminotransferase (EC 2.6.1.51)
NAD + Glycerate <=> NADH + H+ + Hydroxypyruvate (rxn01011; conditional)
  requires: Hydroxypyruvate reductase, putative (EC 1.1.1.81) OR Hydroxypyruvate reductase (EC 1.1.1.81) OR Glyoxylate/hydroxypyruvate reductase A (EC 1.1.1.79) (EC 1.1.1.81) OR glycerate dehydrogenase (EC 1.1.1.29) OR glycerate dehydrogenase
NADP + Glycerate <=> NADPH + H+ + Hydroxypyruvate (rxn01013; conditional)
  requires: Hydroxypyruvate reductase, putative (EC 1.1.1.81) OR Hydroxypyruvate reductase (EC 1.1.1.81)
H2O + O2 + Glycine => NH3 + H2O2 + Glyoxalate (rxn00269; conditional)
  requires: Glycine oxidase ThiO (EC 1.4.3.19) OR D-amino-acid oxidase (EC 1.4.3.3)
2-Oxoglutarate + Glycine <=> L-Glutamate + Glyoxalate (rxn00275; conditional)
L-Glutamate + L-Aspartate4-semialdehyde <=> 2-Oxoglutarate + L-2,4-Diaminobutyrate (rxn04786; conditional)
  requires: Diaminobutyrate--2-oxoglutarate aminotransferase (EC 2.6.1.76) AND diaminobutyrate---2-oxoglutarate transaminase (EC 2.6.1.76)
2-Oxoglutarate + phosphoserine <=> L-Glutamate + 3-Phosphonooxypyruvate (rxn02914; conditional)
  requires: Phosphoserine aminotransferase (EC 2.6.1.52) OR Phosphoserine aminotransferase, putative (EC 2.6.1.52)
NAD + 3-Phosphoglycerate <=> NADH + H+ + 3-Phosphonooxypyruvate (rxn01101; conditional)
  requires: D-3-phosphoglycerate dehydrogenase (EC 1.1.1.95) OR D-3-phosphoglycerate dehydrogenase (EC 1.1.1.95) (PGDH) OR D-3-phosphoglycerate dehydrogenase
S-Adenosyl-L-methionine + Glycine <=> S-Adenosyl-homocysteine + H+ + Sarcosine (rxn00270; conditional)
H2O + O2 + Sarcosine => H2O2 + Glycine + Formaldehyde (rxn00433; conditional)
  requires: Sarcosine oxidase( EC:1.5.3.1 ) OR Sarcosine oxidase gamma subunit (EC 1.5.3.1) OR Sarcosine oxidase delta subunit (EC 1.5.3.1) OR Sarcosine oxidase beta subunit (EC 1.5.3.1) OR Sarcosine oxidase alpha subunit (EC 1.5.3.1)
Acetyl-CoA + Glycine => CoA + L-2-Amino-acetoacetate (rxn00274; conditional)
  requires: 2-amino-3-ketobutyrate coenzyme A ligase (EC 2.3.1.29)
NAD + L-Threonine <=> NADH + H+ + L-2-Amino-acetoacetate (rxn01068; conditional)
  requires: L-threonine 3-dehydrogenase (EC 1.1.1.103)
ATP + L-Aspartate <=> ADP + 4-Phospho-L-aspartate (rxn00337; conditional)
  requires: Aspartokinase (EC 2.7.2.4) OR Aspartokinase (EC 2.7.2.4) associated with ectoine biosynthesis
NADPH + H+ + 4-Phospho-L-aspartate => NADP + Phosphate + L-Aspartate4-semialdehyde (rxn01643; conditional)
  requires: Aspartate-semialdehyde dehydrogenase (EC 1.2.1.11)
Glycine + L-Arginine <=> Ornithine + Glycocyamine (rxn00404; conditional)
  requires: glycine amidinotransferase (EC 2.1.4.1)
H2O + phosphoserine => Phosphate + L-Serine (rxn00420; conditional)
  requires: Phosphoserine phosphatase rsbX (EC 3.1.3.3) OR Phosphoserine phosphatase (EC 3.1.3.3) OR polynucleotide 5'-phosphatase (EC 3.1.3.33)
L-Serine => NH3 + Pyruvate (rxn00165; conditional)
  requires: Threonine dehydratase, catabolic (EC 4.3.1.19) OR Threonine dehydratase biosynthetic (EC 4.3.1.19) OR Threonine dehydratase (EC 4.3.1.19) OR L-serine dehydratase 1 (EC 4.3.1.17) OR L-serine dehydratase (EC 4.3.1.17) OR (L-serine dehydratase, beta subunit (EC 4.3.1.17) AND L-serine dehydratase, alpha subunit (EC 4.3.1.17)) OR Threonine dehydratase (EC 4.3.1.19), eukaryotic type OR Putative amino-acid dehydratase (EC 4.2.-.-) OR threonine dehydratase OR pyridoxal-phosphate dependent enzyme family protein
Glycine + H+ + Succinyl-CoA => CoA + CO2 + 5-Aminolevulinate (rxn00599; conditional)
  requires: 5-aminolevulinate synthase (EC 2.3.1.37)
H2O + Cystathionine => NH3 + L-Cysteine + 2-Oxobutyrate (rxn00742; conditional)
  requires: Cystathionine gamma-lyase (EC 4.4.1.1)
L-Serine + H+ + H2S <=> H2O + L-Cysteine (rxn05909; conditional)
O2 + Choline => H2O2 + Betaine aldehyde (rxn00752; conditional)
H2O + NAD + Betaine aldehyde => NADH + 2 H+ + BET (rxn01867; conditional)
  requires: Betaine aldehyde dehydrogenase (EC 1.2.1.8)
Homocysteine + BET => L-Methionine + Dimethylglycine (rxn02028; conditional)
  requires: Betaine--homocysteine S-methyltransferase (EC 2.1.1.5)
H2O + Creatine <=> Urea + Sarcosine (rxn01142; conditional)
ATP + L-Homoserine => ADP + H+ + O-Phospho-L-homoserine (rxn01300; conditional)
  requires: Homoserine kinase (EC 2.7.1.39)
H2O + O-Phospho-L-homoserine => Phosphate + L-Threonine (rxn01069; conditional)
  requires: Threonine synthase (EC 4.2.3.1)
L-Threonine <=> Glycine + Acetaldehyde (rxn00541; conditional)
  requires: Low-specificity L-threonine aldolase (EC 4.1.2.5) OR Low-specificity L-threonine aldolase (EC 4.1.2.48)
L-Allothreonine <=> Glycine + Acetaldehyde (rxn04142; conditional)
  requires: Low-specificity L-threonine aldolase (EC 4.1.2.48)
NAD + L-Homoserine <=> NADH + H+ + L-Aspartate4-semialdehyde (rxn01301; conditional)
  requires: Homoserine dehydrogenase (EC 1.1.1.3)
NADP + L-Homoserine <=> NADPH + H+ + L-Aspartate4-semialdehyde (rxn01302; conditional)
  requires: Homoserine dehydrogenase (EC 1.1.1.3)
S-Adenosyl-L-methionine + Glycocyamine <=> S-Adenosyl-homocysteine + H+ + Creatine (rxn01373; conditional)
ATP + D-Lombricine => ADP + H+ + N-Phospho-D-lombricine (rxn02620; conditional)
NAD + 1-Aminopropan-2-ol <=> NADH + H+ + Aminoacetone (rxn02667; conditional)
  requires: (R)-aminopropanol dehydrogenase (EC 1.1.1.75)
H2O + O2 + Aminoacetone => NH3 + H2O2 + 2-Oxopropanal (rxn01833; conditional)
  requires: Amiloride-sensitive amine oxidase [copper-containing] precursor (EC 1.4.3.21) OR Monoamine oxidase (1.4.3.4) OR Amine oxidase, flavin-containing OR Amine oxidase [flavin-containing] A (EC 1.4.3.4) OR Amine oxidase [flavin-containing] (EC 1.4.3.4)
N-gamma-Acetyldiaminobutyrate <=> H2O + Ectoine (rxn04788; conditional)
  requires: L-ectoine synthase (EC 4.2.1.108)
Acetyl-CoA + L-2,4-Diaminobutyrate => CoA + H+ + N-gamma-Acetyldiaminobutyrate (rxn04787; conditional)
  requires: L-2,4-diaminobutyric acid acetyltransferase (EC 2.3.1.178)
NAD + Choline <=> NADH + H+ + Betaine aldehyde (rxn10770; conditional)
  requires: Choline dehydrogenase (EC 1.1.99.1) OR Alcohol dehydrogenase (EC 1.1.1.1) OR Alcohol dehydrogenase GbsB (type III ), essential for the utilization of choline (EC 1.1.1.1)
H2O + NADP + Betaine aldehyde => NADPH + 2 H+ + BET (rxn01868; conditional)
  requires: Betaine aldehyde dehydrogenase (EC 1.2.1.8)
NADP + Choline <=> NADPH + H+ + Betaine aldehyde (rxn12191; conditional)
H2O + O2 + Betaine aldehyde => H2O2 + H+ + BET (rxn11743; conditional)
D-Serine => NH3 + Pyruvate (rxn00166; conditional)
  requires: D-serine dehydratase (EC 4.3.1.18) OR (D-serine ammonia-lyase (EC 4.3.1.18) AND D-serine deaminase (EC 4.3.1.18) AND D-serine deaminase AND Putative cryptic D-serine deaminase (EC 4.3.1.18))
L-Serine <=> D-Serine (rxn00425; conditional)
H2O + Glycine + 5-10-Methylenetetrahydrofolate <=> L-Serine + Tetrahydrofolate (rxn00692; conditional)
  requires: Serine hydroxymethyltransferase (EC 2.1.2.1)
Tetrahydrofolate + S-Aminomethyldihydrolipoylprotein => NH3 + 5-10-Methylenetetrahydrofolate + Dihydrolipolprotein (rxn06600; conditional)
  requires: Glycine cleavage system H protein AND Aminomethyltransferase (glycine cleavage system T protein) (EC 2.1.2.10)
NAD + Dihydrolipolprotein <=> NADH + H+ + Lipoylprotein (rxn06493; conditional)
  requires: Dihydrolipoamide dehydrogenase (EC 1.8.1.4)
Glycine + H+ + Lipoylprotein => CO2 + S-Aminomethyldihydrolipoylprotein (rxn06377; conditional)
  requires: Glycine dehydrogenase [decarboxylating] (glycine cleavage system P protein) (EC 1.4.4.2) OR Glycine dehydrogenase [decarboxylating] (glycine cleavage system P2 protein) (EC 1.4.4.2) OR Glycine dehydrogenase [decarboxylating] (glycine cleavage system P1 protein) (EC 1.4.4.2)
L-Threonine => NH3 + 2-Oxobutyrate (rxn00737; conditional)
  requires: Threonine dehydratase, catabolic (EC 4.3.1.19) OR Threonine dehydratase biosynthetic (EC 4.3.1.19) OR Threonine dehydratase (EC 4.3.1.19) OR L-serine dehydratase 1 (EC 4.3.1.17) OR Threonine dehydratase (EC 4.3.1.19), eukaryotic type
H2O + 3-Phosphoglycerate => Phosphate + Glycerate (rxn01099; conditional)
ATP + Glycerate => ADP + H+ + 3-Phosphoglycerate (rxn01102; conditional)
  requires: D-glycerate 2-kinase (EC 2.7.1.-) OR Glycerate kinase (EC 2.7.1.31)
2-Phospho-D-glycerate <=> 3-Phosphoglycerate (rxn01106; conditional)
  requires: Phosphoglycerate mutase (EC 5.4.2.1) OR 2,3-bisphosphoglycerate-independent phosphoglycerate mutase (EC 5.4.2.1) OR 2,3-bisphosphoglycerate-independent phosphoglycerate mutase, archaeal type (EC 5.4.2.1) OR Phosphoglycerate mutase (EC 5.4.2.11) OR Phosphoglycerate mutase (2,3-diphosphoglycerate-independent), archaeal type (EC 5.4.2.12) OR 2,3-bisphosphoglycerate-independent phosphoglycerate mutase (EC 5.4.2.12)
H+ + L-2,4-Diaminobutyrate => CO2 + 1,3-Propanediamine (rxn07465; conditional)
O2 + 2-Oxoglutarate + Ectoine => CO2 + Succinate + 5-Hydroxyectoine (rxn07840; conditional)
ATP + Glycerate => ADP + H+ + 2-Phospho-D-glycerate (rxn08647; conditional)
  requires: Glycerate-2-kinase (EC 2.7.1.165) OR D-glycerate 2-kinase (EC 2.7.1.165)
L-Serine + Homocysteine <=> H2O + L-Cystathionine (rxn15167; conditional)
  requires: Cystathionine beta-synthase (EC 4.2.1.22)